SynGO synapse annotation of Cntnap4
GO-CAM causal activity model. Organism: Mus musculus.
Rationale: Figure 2, Extended Data Fig. 2b-c, Extended Data Fig. 3a: Cntnap4 mutant mice show increased dopamine but decreased GABA signalling. Literal: "We used fast-scan cyclic voltammetry to monitor axonal dopamine spillover in the caudate putamen (CPu) and nucleus accumbens (NAc) of heterozygous, knockout and wild-type mice11. Dopamine release was evoked by single or brief pulse trains (20 pulses at 10 Hz or 5 pulses at varying frequencies). Both heterozygous and knockout mice compared to wild-type animals, showed an increase in peak extracellular dopamine concentration ([DA]o) that was more pronounced in the NAc than CPu, especially with multiple pulse stimulation (Fig. 2a)." "However, in Cntnap4 knockout animals compared to controls, spontaneous inhibitory postsynaptic currents (sIPSCs) in pyramidal cells were fewer, smaller and slower (Extended Data Fig. 2b). Intriguingly, paired-cell recordings between PV and excitatory cells in three-week-old knockout mice had synaptic responses reminiscent of those in immature fast spiking (FS) cells13 (Fig. 2b). IPSC amplitude was reduced and kinetics were prolonged, with longer rise-times and decay tau values (Fig. 2b, c and Extended Data Fig. 2c). In addition, the average latency of the IPSCs was marginally increased and between-trials variability (jitter) was larger (Fig. 2b, c). Some of these defects persisted into adulthood and hence were not due to developmental delay (Extended Data Fig. 3a). By comparing Cntnap4-positive and Cntnap4-negative PV interneurons at P21 (Fig. 2c) we observed that negative cells resembled mutant neurons. This indicates not only that the defects we saw are cell-autonomous (Cntnap4-negative PV-positive interneurons, grey symbols versus Cntnap4 knockout cells, red symbols, Fig. 2c), but also that Cntnap4 appears necessary for the full maturation of the output of PV-positive interneurons." Figure 3 and Extended Data Fig. 5: Loss of Cntnap4 results in ultrastructural deficits in perisomatic inhibitory synapses. Literal: "we examined symmetric perisomatic synapses onto pyramidal cells by electron microscopy (EM) in adult knockout, heterozygous and wild-type animals (Fig. 3a). We observed that the cleft width was significantly larger in the heterozygotes versus wild types, and was further increased in the knockout mice (wild type, 14.37±0.28nm; heterozygote, 15.61±0.28 nm; knockout, 17.37±0.43 nm) (Fig. 3a, b), whereas the postsynaptic density (PSD) was shortest in the knockout and intermediate in heterozygotes compared to wild-type mice (Fig. 3a, b) (wild-type, 221.71±7.34 nm, heterozygote, 195.45±6.9 nm, knockout, 185.34±6.67 nm). By contrast, excitatory (compared to inhibitory) synapses exhibited a significant butmilder widening of the synaptic cleft in knockout versus wild-typemice (6.4% versus a 20.8% increase; Extended Data Fig. 5) and no difference in excitatory PSD length. Our results show that Cntnap4 joins the short list of molecules that contribute to the structural maturation of inhibitory interneuron synapses and acts in a gene dose-dependent manner.". Experimental description: Knock out mouse for Cntnap4 was used: Literal from M&M: "Generation of mutant mice. The Cntnap4 targeting vector was designed to replace a genomic fragment of 585 bp containing the first exon of the gene, encoding the ATG and the signal sequence, with an in frame egfp, followed by an oppositely directed neo gene (Fig. 1b)."
Gene products: Cntnap4

Annotated activities:
1. activity of Cntnap4 [electron microscopy, electrophysiology assay, knockout: PMID 24870235]
   part of: modulation of chemical synaptic transmission (occurs in GABA-ergic synapse (part of cerebral cortex)) [PMID 24870235]